Slitrk1
Organism: Mus musculus
Protein name: SLIT and NTRK-like protein 1

Receptors in cell-cell communication lists:
1. Ptprs (Receptor-type tyrosine-protein phosphatase S): listed by CellChatDB v2, ConnectomeDB2025, LIANA mouse consensus, OmniPath ligrecextra; SLITRK signalling; secreted signaling; inferred from the human pair; PMID 30648269, 30822649, 23345436, 29934346, 32589946
2. Ptprd (Receptor-type tyrosine-protein phosphatase delta): listed by CellChatDB v2, ConnectomeDB2025, OmniPath ligrecextra; SLITRK signalling; secreted signaling; inferred from the human pair; PMID 30648269, 30822649, 23345436, 25394468, 32589946
3. Enpep (Glutamyl aminopeptidase): listed by LIANA mouse consensus
4. Tnfrsf11b (Tumor necrosis factor receptor superfamily member 11B): listed by LIANA mouse consensus